Organism: Homo sapiens
Source: UniProt family, family

Members (10):
- BACE1, BACE2, CTSD, CTSE, NAPSA, PGA3, PGA4, PGA5, PGC, REN

Category: Peptidase A1